Pathway: isopentenyl diphosphate biosynthesis via DXP pathway
Organism: Syntrophus aciditrophicus (strain SB)

Class: Isoprenoid biosynthesis

Sub-pathway: isopentenyl diphosphate from 1-deoxy-D-xylulose 5-phosphate
Step 2 of 6: 2-C-methyl-D-erythritol 4-phosphate cytidylyltransferase, gene ispD (SYNAS_19640), UniProt Q2LUS9, EC 2.7.7.60
  2-C-methyl-D-erythritol 4-phosphate + CTP + H(+) = 4-CDP-2-C-methyl-D-erythritol + diphosphate [RHEA:13429]
  Evidence for the pathway: by sequence model
Step 3 of 6: 4-diphosphocytidyl-2-C-methyl-D-erythritol kinase, gene ispE (SYNAS_18840), UniProt Q2LUJ9, EC 2.7.1.148
  4-CDP-2-C-methyl-D-erythritol + ATP = 4-CDP-2-C-methyl-D-erythritol 2-phosphate + ADP + H(+) [RHEA:18437]
  Evidence for the pathway: by sequence model
Step 4 of 6: 2-C-methyl-D-erythritol 2,4-cyclodiphosphate synthase, gene ispF (SYNAS_19620), UniProt Q2LUT1, EC 4.6.1.12
  4-CDP-2-C-methyl-D-erythritol 2-phosphate = 2-C-methyl-D-erythritol 2,4-cyclic diphosphate + CMP [RHEA:23864]
  Cofactors: a divalent metal cation
  Function: Involved in the biosynthesis of isopentenyl diphosphate (IPP) and dimethylallyl diphosphate (DMAPP), two major building blocks of isoprenoid compounds. Catalyzes the conversion of 4-diphosphocytidyl-2-C-methyl-D-erythritol 2-phosphate (CDP-ME2P) to 2-C-methyl-D-erythritol 2,4-cyclodiphosphate (ME-CPP) with a corresponding release of cytidine 5-monophosphate (CMP).
  Evidence for the pathway: by sequence model
